Organism: Mus musculus
Source: TRRUST v2
Content: regulatory links found by sentence-based text mining and checked by hand

Activated targets (8):
- Bcl2l1 (BCL2-like 1): PMID 11369758
- Gfi1 (growth factor independent 1 transcription repressor): PMID 19505891
- Itgb3 (integrin beta 3): PMID 11241672
- Hand2 (heart and neural crest derivatives expressed 2): PMID 19324016
- Ncoa3 (nuclear receptor coactivator 3): PMID 15145939
- Gata3 (GATA binding protein 3): PMID 21605467
- Il4 (interleukin 4): PMID 12218118, 25037220, 8760793
- Fcer2a (Fc receptor, IgE, low affinity II, alpha polypeptide): PMID 9686563

Targets, direction not stated (8):
- Tfec (transcription factor EC): PMID 15908341
- Il24 (interleukin 24): PMID 21357535
- Csn2 (casein beta): PMID 9199300
- Egr1 (early growth response 1): PMID 16951379
- Tnf (tumor necrosis factor): PMID 11028563
- Zfp157 (zinc finger protein 157): PMID 23315963
- Foxp3 (forkhead box P3): PMID 18400747
- Il9 (interleukin 9): PMID 23727894

Transcription factor: Stat6 (signal transducer and activator of transcription 6)
